Category: Cytosol;Nucleoplasm;Vesicles
Organism: Homo sapiens
Source: HPA subcellular, additional location

Members (10):
- ARL6, EXOSC8, GPER1, NPHP3, P3H2, PCDHGA11, PCDHGB3, RANBP2, TLR2, TRIM41